Molecular processes underlying CXCL2 secretion
CXCL2: a key player in the tumor microenvironment and inflammatory diseases. Yuanhao Lv, et al. Cancer Cell Int. 2025;25(NA). PMC11978139, F2

Molecular processes underlying CXCL2 secretion. The illustration depicts multiple interacting molecular pathways involved in the secretion of CXCL2. The processes encompass: LPS-induced CXCL2, IL-6, IL-1β, and TNF-α via the NF-κB/MAPK signaling pathway; IL-6 facilitating CXCL2 induction through the NF-κB/MAPK pathway; TNF-α promoting CXCL2 induction via both the NF-κB/MAPK and caspase-3 pathways; FasL inducing CXCL2 through the caspase-3 pathway; Ca2+ and ATP stimulating CXCL2 induction through the PI3K signaling pathway; IL-1β facilitating CXCL2 induction via the NF-κB/MAPK pathway; and IFN-γ and IL-10 inhibiting CXCL2, IL-6, IL-1β, and TNF-α induction through the JAK/STAT3 signaling pathway, with SOCS3 mediating JAK/STAT3 inhibition. TNF-α: tumor necrosis factor-alpha; IFN-γ: interferon-gamma; IL: interleukin; LPS: lipopolysaccharide

Candidate Homo sapiens genes, from OCR of the figure and alias matching: TLR4, FAS, STAT3, SOCS3, CXCL2
